# COMT inhibitor
KEGG drug group DG02909

Class
- Neuropsychiatric agent
- DG01967  Antiparkinson agent

Members
- D10293  Carbidopa, levodopa and entacapone  <JP/US>
- D00786  Tolcapone (JAN/USP/INN)  <US>
- D00781  Entacapone (JP18/USP/INN)  <JP/US>
- D10825  Opicapone (JAN/USAN/INN)  <JP/US>
